MNXR205344: reaction in the MetaNetX namespace

Reaction: NADH + secalciferol + H(+) + O2 = calcitetrol + NAD(+) + H2O
Mass and charge balanced.
Compounds:
- NADH (MNXM10; chebi:57945), C21H27N7O14P2, charge -2, SMILES NC(=O)C1=CN([C@@H]2O[C@H](COP(=O)([O-])OP(=O)([O-])OC[C@H]3O[C@@H](N4C=NC5=C4N=CN=C5N)[C@H](O)[C@@H]3O)[C@@H](O)[C@H]2O)C=CC1
- secalciferol (MNXM1101169; chebi:28818), C27H44O3, charge 0, SMILES C=C1CC[C@H](O)C/C1=C/C=C1\CCC[C@]2(C)[C@@H]([C@H](C)CC[C@@H](O)C(C)(C)O)CC[C@@H]12
- H(+) (MNXM1; mnx:PROTON), H, charge 1, SMILES [H+]
- O2 (MNXM735438; chebi:15379), O2, charge 0, SMILES O=O
- calcitetrol (MNXM1104507; chebi:47799), C27H44O4, charge 0, SMILES C=C1/C(=C\C=C2/CCC[C@]3(C)[C@@H]([C@H](C)CC[C@@H](O)C(C)(C)O)CC[C@@H]23)C[C@@H](O)C[C@@H]1O
- NAD(+) (MNXM8; chebi:57540), C21H26N7O14P2, charge -1, SMILES NC(=O)C1=CC=C[N+]([C@@H]2O[C@H](COP(=O)([O-])OP(=O)([O-])OC[C@H]3O[C@@H](N4C=NC5=C4N=CN=C5N)[C@H](O)[C@@H]3O)[C@@H](O)[C@H]2O)=C1
- H2O (WATER; mnx:WATER), H2O, charge 0, SMILES [H]O[H]

The same reaction in each source database:
- VMH HMR_2139: O2 + h + (24R)-24,25-dihydroxycalciol + Nicotinamide adenine dinucleotide - reduced => Water + Nicotinamide adenine dinucleotide + calcitetrol
- VMH HMR_2140: O2 + h + (24R)-24,25-dihydroxycalciol + Nicotinamide adenine dinucleotide - reduced => Water + calcitetrol + Nicotinamide adenine dinucleotide
